# tRNA-dihydrouridine synthase B
KEGG ortholog K05540
Symbol: dusB
EC: 1.-.-.-

## Functional classification
  KEGG Orthology (KO) > Brite Hierarchies > Protein families: genetic information processing > Transfer RNA biogenesis
  Transfer RNA biogenesis > Prokaryotic type > tRNA modification factors > Dihydorouridine synthases

## Genes in model organisms
  Escherichia coli K-12 MG1655: dusB
  Bacillus subtilis subsp. subtilis 168: dusB
  Pseudomonas aeruginosa PAO1: PA4852
  Synechocystis sp. PCC 6803: slr0644

## Cross-references
  COG: COG0042
  GO: 0017150

## References
  de Crecy-Lagard V. Identification of genes encoding tRNA modification enzymes by comparative genomics. Methods Enzymol 425:153-83 (2007) PMID:17673083
